BMPs and TGFB signaling pathways in osteogenesis
MicroRNAs Modulate Signaling Pathways in Osteogenic Differentiation of Mesenchymal Stem Cells. Chiara Mazziotta, et al. Int J Mol Sci. 2021 Mar;22(5):2362. PMC7956574, F2

BMPs and TGF-β signaling pathways in osteogenesis. Interaction between TGF-βs and BMPs and receptors initiate SMAD-dependent and non-SMAD-dependent signaling pathways. In SMAD-dependent signaling pathway, interaction between TGF-β and receptor leads to SMAD2/3 (R-SMAD) phosphorylation. Phosphorylated R-SMAD (SMAD2/3-Pi) binds SMAD4 protein and migrates to the nucleus of the cell where, alongside P300 and CREB-binding protein (CBP) coactivators, it controls RUNX2 expression. In the nucleus, SMAD2/3-Pi without SMAD4 recruits HDAC4 and HDAC5 and blocks RUNX2 activity. In BMP signaling, R-SMAD (SMAD1/5/8) binds SMAD4 and migrates to the nucleus, inducing RUNX2 and OSX expression through DLX5 activation. In the non-SMAD-dependent signaling pathway, TAK1 and TAB1 activate the MKKs p38 MAPK or Erk cascades, inducing DLX5, RUNX2 and OSX phosphorylation. The interaction between TGF-β and its receptor is blocked by the latent TGF-β binding protein (LTBP), which binds to TGF-β. Similarly, in order to prevent the BMP–receptor interaction, Gremlin, Chordin, Follistatin and Noggin proteins bind to BMP. The translocation of SMAD2/3 and SMAD1/5/8 into the nucleus is prevented by SMAD7 that, along with SMURF1/2, induce their proteasome-mediated degradation. In addition, the binding between ARKADIA and SMAD6/7 proteins positively regulates osteoblast differentiation.

Text mining of the figure suggests these Homo sapiens genes: SMAD2, SMAD3, MKKS, SMURF2, SMURF1, HDAC4, RUNX2
